Threonine biosynthesis

Source: MetaCrop pathway diagram (crop plants)
Compartment: plastid

Processes:
1. NADH + L-aspartate 4-semialdehyde <=> NAD+ + L-homoserine
   catalysed by: homoserine dehydrogenase (EC 1.1.1.3)
2. ATP + L-homoserine => ADP + O-phospho-L-homoserine
   catalysed by: homoserine kinase (EC 2.7.1.39)
3. O-phospho-L-homoserine => P + L-threonine
   catalysed by: threonine synthase (EC 4.2.3.1)
4. P + NADP+ + L-aspartate 4-semialdehyde <=> NADPH + L-4-aspartyl phosphate
   catalysed by: aspartate-semialdehyde dehydrogenase (EC 1.2.1.11)
5. ADP + L-4-aspartyl phosphate <=> ATP + L-aspartate
   catalysed by: aspartate kinase (EC 2.7.2.4)
